SARNP (Homo sapiens): relations recorded in Comparative Toxicogenomics Database

SARNP is affected by 2,2',4,4'-Tetrabromodiphenyl ether [PMID 19095052]; 4-phenylbutyric acid [PMID 14583596]; FR900359 [PMID 37730182]; Gold [PMID 25523186]; N(alpha)-methyl-L-tryptophan [PMID 31054353]; aflatoxin B1 [PMID 27153756]; all-trans-retinoic acid [PMID 17098229]; benzene [PMID 15929907]; benzo[a]pyrene diol epoxide I [PMID 20416286]; bisphenol A [PMID 29275510, 33221593]; bufalin [PMID 23091618]; chloropicrin [PMID 26352163]; cisplatin [PMID 27392435, 27594783]; cobalt dichloride [PMID 19320972]; crocidolite asbestos [PMID 29523930]; cyclosporin A [PMID 25562108]; dicrotophos [PMID 28302478]; hydrogen peroxide [PMID 20044591]; ivermectin [PMID 32959892]; lead(0) [PMID 28903495]; methylmercury chloride [PMID 28001369]; ribonucleotide; tamoxifen [PMID 17098229]; valproic acid [PMID 23179753, 29154799].